Pathway figure: Inflammation-related bioactive lipid mediators in Toxocara canis- and Toxocara cati-induced neurotoxocarosis
Paper: Multiplex profiling of inflammation-related bioactive lipid mediators in Toxocara canis- and Toxocara cati-induced neurotoxocarosis. Patrick Waindok, et al. PLoS Negl Trop Dis. 2019 Sep;13(9):e0007706. PMC6762062, F1
Text mining of the figure suggests these Homo sapiens genes: LTB, PGD, LOX

Caption: Cyclooxygenases (COX) convert polyunsaturated fatty acids (PUFAs) to prostanoids. Leukotrienes (LTs) derive from the 5-lipoxygenase pathway (5-LOX), while further lipoxygenases (8-LOX and 12/15-LOX) convert PUFAs to corresponding hydroxylated fatty acids (HODE, HETE, HEPE and HDHA). 8,15- and 5,15-dihydroxyeicosatetraenoic acid (8,15- and 5,15-DiHETE) as well as specialised pro-resolving mediators (SPMs) like resolvins (Rv), neuroprotectin D1 (NPD1) and lipoxins (Lx) require at least two consecutive enzymatic conversions. Various cytochrome P450 monooxygenase enzymes (CYP 450) catalyse the epoxidation of PUFAs, illustrated by ARA-derived epoxyeicosatrienoic acids (EpETrEs).
